Organism: Escherichia coli K-12 MG1655
EC: 2.7.1.4
General function: Transcription
Specific function: Catalyzes the phosphorylation of fructose to fructose-6- P. Has also low level glucokinase activity in vitro. Is not able to phosphorylate D-ribose, D-mannitol, D-sorbitol, inositol, and L-threonine

Pathways:
Amino sugar and nucleotide sugar metabolism (ec00520); Fructose and mannose metabolism (ec00051); Metabolic pathways (eco01100); Starch and sucrose metabolism (ec00500)

Reactions:
β-D-fructofuranose + Adenosine triphosphate + D-Fructose => Adenosine diphosphate + Hydrogen ion + D-tagatofuranose 6-phosphate + ADP
D-Fructose + Adenosine triphosphate => D-tagatofuranose 6-phosphate + Adenosine diphosphate + Hydrogen ion + ADP

Metabolites:
Adenosine triphosphate; ADP; beta-D-Fructose 6-phosphate; D-Fructose; D-tagatofuranose 6-phosphate; Fructose 6-phosphate; Hydrogen ion

References:
PMID 9278503, PMID 16738553, PMID 15157072, PMID 1744033, PMID 8807285, PMID 11742072

Protein: Fructokinase (mak, b0394, UniProt P23917); also called D-fructose kinase, Manno(fructo)kinase